Trans-cinnamate biosynthesis in Trifolium subterraneum (Subterranean clover)

Class: Phenylpropanoid metabolism

Sub-pathway: trans-cinnamate from L-phenylalanine
Step 1 of 1: Phenylalanine ammonia-lyase, gene PAL1, UniProt P45734, EC 4.3.1.24
  L-phenylalanine = (E)-cinnamate + NH4(+) [RHEA:21384]
  Location: Cytoplasm
  Function: This is a key enzyme of plant metabolism catalyzing the first reaction in the biosynthesis from L-phenylalanine of a wide variety of natural products based on the phenylpropane skeleton.
  Evidence for the pathway: curator inference
